Reaction: Diacylglycerol(plasmodium,C20:4,C20:4) (MNXM1092787) + phosphate (MNXM9) = Phosphatidic acid(plasmodium,C20:4,C20:4) (MNXM1093607) + H2O (WATER)
Not balanced or not checked.
Compounds:
- Diacylglycerol(plasmodium,C20:4,C20:4) (MNXM1092787; biggM:dag_pf_20_4_20_4)
- phosphate (MNXM9; chebi:43474), HO4P, charge -2, SMILES [H]OP(=O)([O-])[O-]
- Phosphatidic acid(plasmodium,C20:4,C20:4) (MNXM1093607; biggM:pa_pf_20_4_20_4)
- H2O (WATER; mnx:WATER), H2O, charge 0, SMILES [H]O[H]

The same reaction in each source database:
- BiGG: Phosphate + Diacylglycerol(plasmodium,C20:4,C20:4) = H2O H2O + Phosphatidic acid(plasmodium,C20:4,C20:4)

Names: Phosphatidic acid phosphatase(C20:4,C20:4)

Source identifiers: BiGG PPAP_20_4_20_5
MetaNetX MNXR162294
